Relations of Homo sapiens N-octodecanoylsphinganine in HumanCyc, through Pathway Commons
The pairs below are inferred automatically from reactions and complexes. Any citations are for those, not for the pair itself.

N-octodecanoylsphinganine is produced from sphinganine(1+); stearoyl-CoA(4-).